tolypyridone C biosynthetic gene cluster (FunBGCs FBGC00159)

Organism: Tolypocladium sp. 49Y
Core enzymes: PKS-NRPS

Genes, in cluster order
- tolB (QPC57088.1): cytochrome P450 monooxygenase TolB
- tolD (QPC57089.1): cytochrome P450 monooxygenase TolD
- tolA (QPC57090.1): polyketide synthase-nonribosomal peptide synthetase TolA
- tolC (QPC57091.1): trans-acting enoylreductase TolC

References: PMID 33095987, doi:10.1021/acs.jnatprod.0c00675